Retrograde signaling from mitochondria to the DDR
The interplay between DNA damage response and mitochondrial dysfunction in radiotherapy. Shuhua Yang, et al. Front Oncol. 2025;15(NA). PMC12580142, F3

The retrograde signaling from mitochondria to the DDR. (A) Mitochondria produce ATP through glycolysis, the TCA cycle, and OXPHOS, providing essential energy for DDR process. Cellular ATP levels are tightly coupled to NAD+ availability, a central redox cofactor whose interconversion with NADH drives nutrient catabolism and ATP production. Furthermore, NAD+ is a required substrate for PARP1 in the DNA repair to initiate ADP-ribosylation. Pathological overactivation of PARP1 depletes NAD+, reduces the NAD+/NADH ratio, impairs mitochondrial metabolism, resulting in energetic crisis (ATP depletion) and cell death. (B) As secondary products of IR and mitochondria, ROS exert dual regulatory effects on DDR. At low levels, ROS enhances DDR signaling through oxidative modifications (e.g., ATM), supporting cellular survival and repair. In contrast, excessive ROS disrupt DNA repair, promote error-prone pathways, and induce cell death. Energy depletion during DDR stimulates mitochondrial biogenesis and autophagy via the AMPK/SIRT1/PGC1-α and LKB1/AMPK/mTOR axes, restoring metabolic homeostasis and alleviating ROS accumulation. (C) IR influences cell fate by modulating Ca²+ levels. Low-dose IR induces mild Ca²+ signaling, activating Nrf1/2 and promoting radiation hormesis. However, Ca²+ overload leads to mitochondrial apoptosis. The DDR pathway regulates Ca²+ by modulating Ca²+ pump activity under oxidative and radiation stress. (D) IR triggers various forms of mtDNA damage, with repair systems preserving mtDNA integrity. mtDNA deletions activate nuclear DDR via the NF-κB/PI3K/Akt/mTOR cascade. Under stress conditions such as radiation, VDAC2-mediated increase in mitochondrial membrane permeability facilitates the leakage of mtDNA into the cytoplasm, activating the cGAS-STING axis and anti-tumor immunity. This process is negatively regulated by TRIM21. Additionally, mtDNA maintains nuclear genome stability through a non-canonical interferon response

Candidate Homo sapiens genes, from OCR of the figure and alias matching: PARP1, SIRT1, MTOR, TRIM21, NRF1, VDAC2
